Amino sugar and nucleotide sugar metabolism

178 reactions in ModelSEED biochemistry, ordered through shared intermediates.

1. chitobiose N-acetylglucosaminohydrolase (rxn00016): H2O + Chitobiose => 2 N-Acetyl-D-glucosamine. EC 3.2.1.52
2. N-Acetyl-D-glucosamine amidohydrolase (rxn00891): H2O + N-Acetyl-D-glucosamine <=> Acetate + GLUM. EC 3.5.1.33; dG'0 -2.7 +/- 0.7 kcal/mol (eQuilibrator)
3. Acetyl-CoA:D-glucosamine N-acetyltransferase (rxn00895): Acetyl-CoA + GLUM <=> CoA + H+ + N-Acetyl-D-glucosamine. EC 2.3.1.3; dG'0 -4.4 +/- 0.7 kcal/mol (eQuilibrator)
4. ATP:N-acetyl-D-glucosamine 6-phosphotransferase (rxn00892): ATP + N-Acetyl-D-glucosamine <=> ADP + H+ + N-Acetyl-D-glucosamine 6-phosphate. EC 2.7.1.59; dG'0 -1.9 +/- 0.7 kcal/mol (eQuilibrator)
5. N-Acetyl-D-glucosamine-6-phosphate amidohydrolase (rxn01484): H2O + N-Acetyl-D-glucosamine 6-phosphate <=> Acetate + D-Glucosamine phosphate. EC 3.5.1.25
6. D-glucosamine-6-phosphate aminohydrolase (ketol isomerizing) (rxn00552): H2O + D-Glucosamine phosphate <=> NH3 + D-fructose-6-phosphate. EC 3.5.99.6; dG'0 1.2 +/- 0.0 kcal/mol (openTECR)
7. L-glutamine:D-fructose-6-phosphate isomerase (deaminating) (rxn00555): L-Glutamine + D-fructose-6-phosphate <=> L-Glutamate + D-Glucosamine phosphate. EC 2.6.1.16; dG'0 -4.7 +/- 0.6 kcal/mol (eQuilibrator)
8. acetyl-CoA:D-glucosamine-6-phosphate N-acetyltransferase (rxn01483): Acetyl-CoA + D-Glucosamine phosphate <=> CoA + H+ + N-Acetyl-D-glucosamine 6-phosphate. EC 2.3.1.4
9. N-Acetyl-D-glucosamine 1-phosphate 1,6-phosphomutase (rxn01505): N-Acetyl-D-glucosamine 6-phosphate <=> N-Acetyl-D-glucosamine1-phosphate. EC 5.4.2.3; dG'0 1.1 +/- 0.0 kcal/mol (openTECR)
10. UTP:N-acetyl-alpha-D-glucosamine-1-phosphate uridylyltransferase (rxn00293): UTP + H+ + N-Acetyl-D-glucosamine1-phosphate <=> PPi + UDP-N-acetylglucosamine. EC 2.7.7.23; dG'0 0.4 +/- 0.0 kcal/mol (openTECR)
11. UDP-N-acetyl-D-glucosamine 2-epimerase (rxn00292): H2O + UDP-N-acetylglucosamine => UDP + H+ + N-Acetyl-D-mannosamine. EC 3.2.1.183, 5.1.3.14
12. phosphoenolpyruvate:N-acetyl-D-mannosamine C-(1-carboxyvinyl)transferase (phosphate-hydrolysing, 2-carboxy-2-oxoethyl-forming) (rxn01316): H2O + Phosphoenolpyruvate + N-Acetyl-D-mannosamine => Phosphate + Neu5Ac. EC 2.5.1.56, 4.1.3.19; dG'0 -14.6 +/- 1.6 kcal/mol (dGPredictor)
13. CTP:N-acetylneuraminate cytidylyltransferase (rxn00827): CTP + Neu5Ac => PPi + CMP-N-acetylneuraminate. EC 2.7.7.43
14. CMP-N-acetylneuraminate,ferrocytochrome-b5:oxygen oxidoreductase (N-acetyl-hydroxylating) (rxn05930): O2 + 2 H+ + CMP-N-acetylneuraminate + 2 Ferrocytochrome b5 <=> H2O + CMP-NeuNGc + 2 Ferricytochrome b5. EC 1.14.18.2
15. NADH:ferricytochrome-b5 oxidoreductase (rxn05772): NADH + H+ + 2 Ferricytochrome b5 <=> NAD + 2 Ferrocytochrome b5. EC 1.6.2.2
16. N-acetylneuraminate,ferrocytochrome-b5:oxygen oxidoreductase (N-acetyl-hydroxylating) (rxn06047): O2 + 2 H+ + Neu5Ac + 2 Ferrocytochrome b5 <=> H2O + NeuNGc + 2 Ferricytochrome b5. EC 1.14.18.2
17. CTP:N-glycoloylneuraminate cytidylyltransferase (rxn02943): CTP + NeuNGc => PPi + CMP-NeuNGc. EC 2.7.7.43
18. UDP-glucose:NAD+ 6-oxidoreductase (rxn00211): H2O + 2 NAD + UDP-glucose <=> 2 NADH + 3 H+ + UDPglucuronate. EC 1.1.1.22; dG'0 -2.5 +/- 0.7 kcal/mol (eQuilibrator)
19. UDP-D-glucuronate carboxy-lyase (UDP-D-xylose-forming) (rxn01007): H+ + UDPglucuronate => CO2 + UDP-xylose. EC 4.1.1.35
20. UTP:alpha-D-xylose-1-phosphate uridylyltransferase (rxn01074): UTP + H+ + alpha-D-Xylose 1-phosphate <=> PPi + UDP-xylose. EC 2.7.7.11; dG'0 0.6 +/- 1.5 kcal/mol (dGPredictor)
21. UDP-L-arabinose 4-epimerase (rxn01075): UDP-L-arabinose <=> UDP-xylose. EC 5.1.3.5; dG'0 0.0 +/- 0.1 kcal/mol (openTECR)
22. UDP-glucose 4-epimerase (rxn00214): UDP-glucose <=> UDP-galactose. EC 5.1.3.2; dG'0 -0.7 +/- 0.0 kcal/mol (openTECR)
23. UDP-D-galactose:NAD+ 6-oxidoreductase (rxn00354): H2O + 2 NAD + UDP-galactose <=> 2 NADH + 3 H+ + UDPgalacturonate. EC 1.1.1.-
24. UTP:1-Phospho-alpha-D-galacturonate uridylyltransferase (rxn01909): PPi + UDPgalacturonate <=> UTP + H+ + D-Galacturonate 1-phosphate. EC 2.7.7.-; dG'0 -0.6 +/- 0.0 kcal/mol (openTECR)
25. UTP:alpha-D-glucose-1-phosphate uridylyltransferase (rxn00213): UTP + H+ + Glucose-1-phosphate <=> PPi + UDP-glucose. EC 2.7.7.9; dG'0 0.7 +/- 0.4 kcal/mol (openTECR)
26. UDP-glucose 4,6-hydro-lyase (UDP-4-dehydro-6-deoxy-D-glucose-forming) (rxn00215): UDP-glucose => H2O + UDP-4-oxo-6-deoxy-D-glucose. EC 4.2.1.76; dG'0 -12.6 +/- 0.6 kcal/mol (eQuilibrator)
27. UDP-4-dehydro-6-deoxy-glucose 3,5-epimerase (rxn14370): UDP-4-oxo-6-deoxy-D-glucose <=> UDP-4-keto-rhamnose. EC 1.1.1.-, 5.1.3.-; dG'0 0.0 +/- 0.0 kcal/mol (eQuilibrator)
28. UDP-L-rhamnose:NADP+ 4-oxidoreductase (rxn13972): NADPH + H+ + UDP-4-keto-rhamnose <=> NADP + UDP-L-rhamnose. EC 1.1.1.-; dG'0 -2.2 +/- 0.4 kcal/mol (eQuilibrator)
29. ATP:D-galactose 1-phosphotransferase (rxn00808): ATP + Galactose <=> ADP + H+ + D-Galactose 1-phosphate. EC 2.7.1.6; dG'0 -1.9 +/- 0.0 kcal/mol (openTECR)
30. UTP:alpha-D-galactose-1-phosphate uridylyltransferase (rxn00355): UTP + H+ + D-Galactose 1-phosphate <=> PPi + UDP-galactose. EC 2.7.7.10; dG'0 0.7 +/- 0.4 kcal/mol (openTECR)
31. UDP-glucose:alpha-D-galactose-1-phosphate uridylyltransferase (rxn00701): UDP-glucose + D-Galactose 1-phosphate <=> UDP-galactose + Glucose-1-phosphate. EC 2.7.7.12; dG'0 0.2 +/- 0.3 kcal/mol (openTECR)
32. ATP:alpha-D-glucose-1-phosphate adenylyltransferase (rxn00695): ATP + H+ + Glucose-1-phosphate <=> PPi + ADPglucose. EC 2.7.7.27; dG'0 -0.1 +/- 0.0 kcal/mol (openTECR)
33. ATP:D-mannose 6-phosphotransferase (rxn00975): ATP + D-Mannose <=> ADP + H+ + D-mannose-6-phosphate. EC 2.7.1.1, 2.7.1.7; dG'0 -3.3 +/- 0.3 kcal/mol (openTECR)
34. D-mannose 6-phosphate 1,6-phosphomutase (rxn01329): D-mannose-6-phosphate <=> D-Mannose1-phosphate. EC 5.4.2.8; dG'0 1.3 +/- 0.9 kcal/mol (openTECR)
35. GDP:D-mannose-1-phosphate guanylyltransferase (rxn00640): GDP + H+ + D-Mannose1-phosphate <=> Phosphate + GDP-mannose. EC 2.7.7.22; dG'0 3.5 +/- 1.5 kcal/mol (dGPredictor)
36. GDP-D-mannose:NAD+ 6-oxidoreductase (rxn00638): H2O + 2 NAD + GDP-mannose <=> 2 NADH + 3 H+ + GDP-D-mannuronate. EC 1.1.1.132
37. ATP:D-glucuronate 1-phosphotransferase (rxn01076): ATP + Glucuronate <=> ADP + H+ + 1-Phospho-alpha-D-glucuronate. EC 2.7.1.43; dG'0 -2.4 +/- 1.5 kcal/mol (dGPredictor)
38. UTP:1-phospho-alpha-D-glucuronate uridylyltransferase (rxn01005): UTP + H+ + 1-Phospho-alpha-D-glucuronate <=> PPi + UDPglucuronate. EC 2.7.7.44; dG'0 0.6 +/- 0.0 kcal/mol (openTECR)
39. UDP-glucuronate 4-epimerase (rxn01008): UDPglucuronate <=> UDPgalacturonate. EC 5.1.3.6; dG'0 0.2 +/- 0.3 kcal/mol (openTECR)
40. UDP-D-galacturonate carboxy-lyase (rxn01910): H+ + UDPgalacturonate => CO2 + UDP-L-arabinose. EC 4.1.1.67
41. UTP:beta-L-arabinose-1-phosphate uridylyltransferase (rxn06306): UTP + H+ + beta-L-Arabinose 1-phosphate <=> PPi + UDP-L-arabinose. EC 2.7.7.64; dG'0 0.6 +/- 1.5 kcal/mol (dGPredictor)
42. ATP:D-galacturonate 1-phosphotransferase (rxn01455): ATP + D-Galacturonate <=> ADP + H+ + D-Galacturonate 1-phosphate. EC 2.7.1.44; dG'0 -2.5 +/- 0.5 kcal/mol (eQuilibrator)
43. ATP:D-galacturonate 1-phosphotransferase (rxn15290): ATP + galacturonate <=> ADP + H+ + D-Galacturonate 1-phosphate. EC 2.7.1.44; dG'0 -1.9 +/- 0.4 kcal/mol (eQuilibrator)
44. D-Glucosamine 1-phosphate 1,6-phosphomutase (rxn01485): D-Glucosamine1-phosphate <=> D-Glucosamine phosphate. EC 5.4.2.10; dG'0 -0.8 +/- 0.1 kcal/mol (openTECR)
45. D-glucosamine-6-phosphate aminohydrolase (ketol isomerizing) (rxn15061): H2O + D-Glucosamine phosphate <=> NH3 + beta-D-Fructose 6-phosphate. EC 3.5.99.6; dG'0 1.2 +/- 0.0 kcal/mol (openTECR)
46. L-glutamine:D-fructose-6-phosphate isomerase (deaminating) (rxn15064): L-Glutamine + beta-D-Fructose 6-phosphate <=> L-Glutamate + D-Glucosamine phosphate. EC 2.6.1.16; dG'0 -6.0 +/- 0.7 kcal/mol (eQuilibrator)
47. R07659 (rxn07474): L-Glutamate + UDP-L-Ara4O <=> 2-Oxoglutarate + UDP-L-Ara4N. EC 2.6.1.87, 2.6.1.92; dG'0 6.6 +/- 0.6 kcal/mol (eQuilibrator)
48. UDP-2-acetamido-4-amino-2,4,6-trideoxyglucose:2-oxoglutarate aminotransferase (rxn03122): 2-Oxoglutarate + UDP-2-acetamido-4-amino-2,4,6-trideoxyglucose <=> L-Glutamate + UDP-2-acetamido-4-dehydro-2,6-dideoxyglucose. EC 2.6.1.34, 2.6.1.91; dG'0 -6.6 +/- 0.6 kcal/mol (eQuilibrator)
49. UDP-2-acetamido-3-amino-2,3-dideoxy-alpha-D-glucuronate:2-oxoglutarate aminotransferase (rxn40033): L-Glutamate + UDP-2-acetamido-2-deoxy-alpha-D-ribo-hex-3-uluronate <=> 2-Oxoglutarate + UDP-2-acetamido-3-amino-2,3-dideoxy-alpha-D-glucuronate. EC 2.6.1.98; dG'0 7.0 +/- 0.6 kcal/mol (eQuilibrator)
50. UDP-4-amino-4,6-dideoxy-N-acetyl-beta-L-altrosamine:2-oxoglutarate aminotransferase (rxn16666): 2-Oxoglutarate + UDP-4-amino-4,6-dideoxy-N-acetyl-beta-L-altrosamine <=> L-Glutamate + UDP-2-acetamido-2,6-dideoxy-beta-L-arabino-hexos-4-ulose. EC 2.6.1.92; dG'0 -6.6 +/- 0.6 kcal/mol (eQuilibrator)
51. GDP-4-amino-4,6-dideoxy-alpha-D-mannose:2-oxoglutarate aminotransferase (rxn40254): 2-Oxoglutarate + 4-amino-4,6-dideoxy-D-mannose <=> L-Glutamate + GDP-4-dehydro-D-rhamnose. EC 2.6.1.102
52. GDP-6-deoxy-D-talose:NAD+ 4-oxidoreductase (rxn02437): NAD + GDP-6-deoxy-D-talose <=> NADH + H+ + GDP-4-dehydro-D-rhamnose. EC 1.1.1.135
53. GDP-6-deoxy-D-mannose:NAD+ 4-oxidoreductase (rxn02438): NAD + GDP-D-rhamnose <=> NADH + H+ + GDP-4-dehydro-D-rhamnose. EC 1.1.1.187, 1.1.1.281
54. GDP-6-deoxy-D-talose:NADP+ 4-oxidoreductase (rxn02439): NADP + GDP-6-deoxy-D-talose <=> NADPH + H+ + GDP-4-dehydro-D-rhamnose. EC 1.1.1.135
55. GDP-6-deoxy-D-mannose:NADP+ 4-oxidoreductase (rxn02440): NADP + GDP-D-rhamnose <=> NADPH + H+ + GDP-4-dehydro-D-rhamnose. EC 1.1.1.187, 1.1.1.281
56. GDP-L-fucose:NADP+ 4-oxidoreductase (3,5-epimerizing) (rxn03962): NADP + GDP-L-fucose <=> NADPH + H+ + GDP-4-dehydro-D-rhamnose. EC 1.1.1.271
57. ATP:6-deoxy-L-galactose 1-phosphotransferase (rxn02262): ATP + L-Fucose <=> ADP + H+ + L-Fucose 1-phosphate. EC 2.7.1.52; dG'0 -1.2 +/- 0.6 kcal/mol (eQuilibrator)
58. GTP:beta-L-fucose-1-phosphate guanylyltransferase (rxn01431): GTP + H+ + L-Fucose 1-phosphate <=> PPi + GDP-L-fucose. EC 2.7.7.30; dG'0 -0.5 +/- 0.6 kcal/mol (eQuilibrator)
59. CDP-4-dehydro-3,6-dideoxy-D-glucose:NAD+ 3-oxydoreductase (rxn02432): H2O + NAD + CDP-4-dehydro-3,6-dideoxy-D-glucose <=> NADH + H+ + CDP-4-dehydro-6-deoxy-D-glucose. EC 1.17.1.1
60. CDP-4-dehydro-3,6-dideoxy-D-glucose:NADP+ 3-oxydoreductase (rxn02433): H2O + NADP + CDP-4-dehydro-3,6-dideoxy-D-glucose <=> NADPH + H+ + CDP-4-dehydro-6-deoxy-D-glucose. EC 1.17.1.1
61. R04265 (rxn02974): NADPH + H+ + CDP-4-dehydro-3,6-dideoxy-D-glucose <=> NADP + CDPparatose. EC 1.-.-.-, 1.1.1.342; dG'0 -2.1 +/- 0.6 kcal/mol (eQuilibrator)
62. CDP-3,6-dideoxy-D-glucose 2-epimerase (rxn02975): CDPparatose <=> CDPtyvelose. EC 5.1.3.10; dG'0 -0.2 +/- 0.0 kcal/mol (openTECR)
63. Acetyl-CoA:D-glucosamine-1-phosphate N-acetyltransferase (rxn03638): Acetyl-CoA + D-Glucosamine1-phosphate <=> CoA + H+ + N-Acetyl-D-glucosamine1-phosphate. EC 2.3.1.157
64. UDP-6-sulfo-6-deoxyglucose sulfohydrolase (rxn04027): H2O + UDP-6-sulfoquinovose => UDP-glucose + Sulfite. EC 3.13.1.1
65. [1,4-(N-Acetyl-beta-D-glucosaminyl)]n glycanohydrolase (rxn05941): H2O => N-Acetyl-D-glucosamine. EC 2.7.1.59, 3.2.1.14, 4.1.3.3, 4.2.1.66, 5.1.3.8
66. N-acetyl-D-glucosamine 2-epimerase (rxn00897): N-Acetyl-D-glucosamine <=> N-Acetyl-D-mannosamine. EC 2.7.1.59, 5.1.3.8; dG'0 0.9 +/- 0.1 kcal/mol (openTECR)
67. ATP:N-acyl-D-mannosamine 6-phosphotransferase (rxn01951): ATP + N-Acetyl-D-mannosamine <=> ADP + H+ + N-Acetylmannosamine 6-phosphate. EC 2.7.1.60
68. phosphoenolpyruvate:N-acetyl-D-mannosamine-6-phosphate C-(1-carboxyvinyl)transferase (phosphate-hydrolysing, 2-carboxy-2-oxoethyl-forming) (rxn03064): H2O + Phosphoenolpyruvate + N-Acetylmannosamine 6-phosphate => Phosphate + N-Acetylneuraminate 9-phosphate. EC 2.5.1.56, 2.5.1.57
69. N-Acetylneuraminate 9-phosphate phosphohydrolase (rxn01317): H2O + N-Acetylneuraminate 9-phosphate <=> Phosphate + Neu5Ac. EC 3.1.3.29; dG'0 -2.7 +/- 0.5 kcal/mol (eQuilibrator)
70. N-Acetylneuraminate pyruvate-lyase (N-acetyl-D-mannosamine-forming) (rxn01322): Neu5Ac <=> Pyruvate + N-Acetyl-D-mannosamine. EC 2.7.1.59, 4.1.3.3, 4.2.1.66, 5.1.3.8; dG'0 1.7 +/- 0.4 kcal/mol (openTECR)
71. phosphoenolpyruvate:N-acetyl-D-mannosamine C-(1-carboxyvinyl)transferase (phosphate-hydrolysing, 2-carboxy-2-oxoethyl-forming) (rxn15254): H2O + Phosphoenolpyruvate + N-Acetyl-D-mannosamine => Phosphate + N-Acetyl-alpha-neuraminate. EC 2.5.1.56; dG'0 -14.9 +/- 0.3 kcal/mol (eQuilibrator)
72. CTP:N-acetylneuraminate cytidylyltransferase (rxn15145): CTP + N-Acetyl-alpha-neuraminate => PPi + CMP-N-acetylneuraminate. EC 2.7.7.43
73. D-xylose xylohydrolase (rxn06000): H2O => Xylose. EC 3.2.1.37; dG'0 -48.8 +/- 1.7 kcal/mol (dGPredictor)
74. alpha-L-arabinan arabinofuranohydrolase (rxn06036): H2O => L-Arabinose. EC 3.2.1.55
75. ATP:L-arabinose 1-phosphotransferase (rxn01287): ATP + L-Arabinose <=> ADP + H+ + beta-L-Arabinose 1-phosphate. EC 2.7.1.46; dG'0 -0.7 +/- 0.5 kcal/mol (eQuilibrator)
76. ATP:L-arabinose 1-phosphotransferase (rxn15234): ATP + beta-L-Arabinose <=> ADP + H+ + beta-L-Arabinose 1-phosphate. EC 2.7.1.46; dG'0 -2.5 +/- 0.5 kcal/mol (eQuilibrator)
77. ATP:L-arabinose 1-phosphotransferase (rxn15235): ATP + alpha-L-Arabinose <=> ADP + H+ + beta-L-Arabinose 1-phosphate. EC 2.7.1.46; dG'0 -2.5 +/- 0.5 kcal/mol (eQuilibrator)
78. beta-D-glucosaminide glucosaminohydrolase (rxn06063): H2O => GLUM. EC 2.7.1.59, 3.2.1.14, 3.2.1.165, 4.1.3.3, 4.2.1.66, 5.1.3.8
79. ATP:D-glucosamine 6-phosphotransferase (rxn01439): ATP + GLUM <=> ADP + H+ + D-Glucosamine phosphate. EC 2.7.1.1, 2.7.1.8
80. ATP:D-glucosamine 6-phosphotransferase (rxn15284): ATP + beta-D-Glucosamine <=> ADP + H+ + D-Glucosamine phosphate. EC 2.7.1.1
81. [1,4-(N-Acetyl-beta-D-glucosaminyl)]n glycanohydrolase (rxn06152): H2O <=> N-Acetyl-D-glucosaminide. EC 3.2.1.14
82. UDP-N-acetyl-D-glucosamine:chitin 4-beta-N-acetylglucosaminyl-transferase (rxn06153): UDP => UDP-N-acetylglucosamine. EC 2.4.1.16
83. UDP-N-acetyl-D-glucosamine 4-epimerase (rxn00295): UDP-N-acetylglucosamine <=> UDP-N-acetyl-D-galactosamine. EC 5.1.3.2, 5.1.3.7; dG'0 -0.6 +/- 0.0 kcal/mol (openTECR)
84. R06894 (rxn04703): H2O + 2 NAD + UDP-N-acetyl-D-galactosamine <=> 2 NADH + 3 H+ + UDP-N-acetyl-D-galactosaminuronic acid. EC 1.1.1.-; dG'0 -1.9 +/- 0.6 kcal/mol (eQuilibrator)
85. UDP-N-acetyl-D-glucosaminuronate 4-epimerase (rxn14342): UDP-N-acetyl-D-glucosaminouronate <=> UDP-N-acetyl-D-galactosaminuronic acid. EC 5.1.3.-; dG'0 0.0 +/- 0.0 kcal/mol (eQuilibrator)
86. Protein-N(pai)-phosphohistidine:sugar N(pai)-phosphotransferase (rxn06201): D-Mannose + Protein N-pros-phosphohistidine <=> D-mannose-6-phosphate + Protein histidine. EC 2.7.1.69
87. D-mannose-6-phosphate aldose-ketose-isomerase (rxn15270): D-mannose-6-phosphate <=> beta-D-Fructose 6-phosphate. EC 5.3.1.8; dG'0 0.7 +/- 0.3 kcal/mol (openTECR)
88. ATP:D-fructose 6-phosphotransferase (rxn15435): ATP + beta-D-Fructose <=> ADP + H+ + beta-D-Fructose 6-phosphate. EC 2.7.1.1, 2.7.1.4; dG'0 -3.8 +/- 1.5 kcal/mol (dGPredictor)
89. alpha-D-Glucose 6-phosphate ketol-isomerase (rxn15364): alpha-D-Glucose 6-phosphate <=> beta-D-Fructose 6-phosphate. EC 5.3.1.9; dG'0 0.7 +/- 0.3 kcal/mol (openTECR)
90. Protein-N(pai)-phosphohistidine:sugar N(pai)-phosphotransferase (rxn06231): D-Glucose + Protein N-pros-phosphohistidine <=> D-glucose-6-phosphate + Protein histidine. EC 2.7.1.69
91. alpha-D-Glucose 1-phosphate 1,6-phosphomutase (rxn00704): Glucose-1-phosphate <=> D-glucose-6-phosphate. EC 5.4.2.2, 5.4.2.5; dG'0 -1.7 +/- 0.6 kcal/mol (openTECR)
92. Chitosan N-acetylglucosaminohydrolase (rxn06260): H2O <=> D-Glucosaminide. EC 3.2.1.132
93. R03078 (rxn06307): UDP => UDP-L-arabinose
94. UDP-D-xylose:1,4-beta-D-xylan 4-beta-D-xylosyltransferase (rxn06535): UDP => UDP-xylose. EC 2.4.2.24
95. Chitin amidohydrolase (rxn09401): H2O + Chitin <=> Acetate + H+ + Chitosan. EC 3.5.1.41
96. N-Acetyl-D-glucosamine amidohydrolase (rxn15154): H2O + N-Acetyl-beta-D-glucosamine <=> Acetate + beta-D-Glucosamine. EC 3.5.1.33; dG'0 -3.3 +/- 0.6 kcal/mol (eQuilibrator)
97. Acetyl-CoA:D-glucosamine N-acetyltransferase (rxn15158): Acetyl-CoA + beta-D-Glucosamine <=> CoA + H+ + N-Acetyl-beta-D-glucosamine. EC 2.3.1.3; dG'0 -3.8 +/- 0.6 kcal/mol (eQuilibrator)
98. ATP:N-acetyl-D-glucosamine 6-phosphotransferase (rxn15155): ATP + N-Acetyl-beta-D-glucosamine <=> ADP + H+ + N-Acetyl-D-glucosamine 6-phosphate. EC 2.7.1.59; dG'0 -2.5 +/- 0.6 kcal/mol (eQuilibrator)
99. N-Acetyl-D-glucosamine 6-phosphate 2-epimerase (rxn01506): N-Acetyl-D-glucosamine 6-phosphate <=> N-Acetylmannosamine 6-phosphate. EC 5.1.3.9; dG'0 0.5 +/- 0.0 kcal/mol (openTECR)
100. CDP-abequose:NADP+ 4-oxidoreductase (rxn13999): NADPH + H+ + CDP-4-dehydro-3,6-dideoxy-D-glucose <=> NADP + CDP-abequose. EC 1.1.1.-, 1.1.1.341, 4.2.1.-; dG'0 -2.2 +/- 0.4 kcal/mol (eQuilibrator)
101. Protein-N(pai)-phosphohistidine:sugar N(pai)-phosphotransferase (rxn14191): N-Acetylmuramate + Protein N-pros-phosphohistidine <=> Protein histidine + MurNAc 6-phosphate. EC 2.7.1.69
102. N-acetylmuramate 6-phosphate hydro-lyase (N-acetyl-D-glucosamine 6-phosphate forming) (rxn08044): H2O + MurNAc 6-phosphate <=> D-Lactate + N-Acetyl-D-glucosamine 6-phosphate. EC 4.2.1.126
103. N-Acetyl-D-glucosamine 1-phosphate 1,6-phosphomutase (rxn33502): N-Acetyl-D-glucosamine 6-phosphate <=> N-Acetyl-alpha-D-glucosamine 1-phosphate. EC 5.4.2.3; dG'0 1.1 +/- 0.0 kcal/mol (openTECR)
104. N-acetylglucosamine-1-phosphate uridyltransferase (rxn28025): UTP + H+ + N-Acetyl-alpha-D-glucosamine 1-phosphate <=> PPi + UDP-N-acetylglucosamine. EC 2.7.7.23; dG'0 0.4 +/- 0.0 kcal/mol (openTECR)
105. UDP-N-acetyl-D-glucosamine 2-epimerase (rxn00297): UDP-N-acetylglucosamine <=> UDP-N-acetyl-D-mannosamine. EC 5.1.3.14; dG'0 -0.6 +/- 0.0 kcal/mol (openTECR)
106. N-acetyl-D-mannosamine N-acetylmannosaminohydrolase (rxn01953): H2O + UDP-N-acetyl-D-mannosamine => UDP + H+ + N-Acetyl-D-mannosamine. EC 3.2.1.-, 5.1.3.14; dG'0 -4.8 +/- 0.5 kcal/mol (eQuilibrator)
107. phosphoenolpyruvate:N-acetyl-D-mannosamine C-(1-carboxyvinyl)transferase (phosphate-hydrolysing, 2-carboxy-2-oxoethyl-forming) (rxn15255): H2O + Phosphoenolpyruvate + N-Acetyl-D-mannosamine => Phosphate + N-Acetyl-beta-neuraminate. EC 2.5.1.56; dG'0 -14.9 +/- 0.3 kcal/mol (eQuilibrator)
108. CTP:N-acetylneuraminate cytidylyltransferase (rxn15146): CTP + N-Acetyl-beta-neuraminate => PPi + CMP-N-acetylneuraminate. EC 2.7.7.43
109. CDP-4-dehydro-3,6-dideoxy-D-glucose 5-epimerase (rxn14203): CDP-4-dehydro-3,6-dideoxy-D-glucose <=> CDP-4-dehydro-3,6-dideoxy-D-glucose epimer. EC 5.1.3.-, 5.1.3.M5; dG'0 0.0 +/- 0.0 kcal/mol (eQuilibrator)
110. CDP-ascarylose:NAD+ 4-oxidoreductase (rxn14262): NADH + H+ + CDP-4-dehydro-3,6-dideoxy-D-glucose epimer <=> NAD + CDP-ascarylose. EC 1.1.1.-; dG'0 -2.2 +/- 0.4 kcal/mol (eQuilibrator)
111. CDP-ascarylose:NADP+ 4-oxidoreductase (rxn14378): NADPH + H+ + CDP-4-dehydro-3,6-dideoxy-D-glucose epimer <=> NADP + CDP-ascarylose. EC 1.1.1.-; dG'0 -2.2 +/- 0.4 kcal/mol (eQuilibrator)
112. chitobiose N-acetylglucosaminohydrolase (rxn15005): H2O + Chitobiose => 2 N-Acetyl-beta-D-glucosamine. EC 3.2.1.52; dG'0 -3.1 +/- 0.5 kcal/mol (eQuilibrator)
113. N-acetyl-D-glucosamine 2-epimerase (rxn15161): N-Acetyl-beta-D-glucosamine <=> N-Acetyl-D-mannosamine. EC 5.1.3.8; dG'0 -0.9 +/- 0.1 kcal/mol (openTECR)
114. N-Acetylneuraminate pyruvate-lyase (N-acetyl-D-mannosamine-forming) (rxn15266): N-Acetyl-alpha-neuraminate <=> Pyruvate + N-Acetyl-D-mannosamine. EC 4.1.3.3; dG'0 1.7 +/- 0.4 kcal/mol (openTECR)
115. N-Acetylneuraminate pyruvate-lyase (N-acetyl-D-mannosamine-forming) (rxn15267): N-Acetyl-beta-neuraminate <=> Pyruvate + N-Acetyl-D-mannosamine. EC 4.1.3.3; dG'0 1.7 +/- 0.4 kcal/mol (openTECR)
116. ATP:D-galactose 1-phosphotransferase (rxn15120): ATP + beta D-Galactose <=> ADP + H+ + D-Galactose 1-phosphate. EC 2.7.1.6; dG'0 -1.9 +/- 0.0 kcal/mol (openTECR)
117. ATP:D-galactose 1-phosphotransferase (rxn15121): ATP + alpha-D-Galactose <=> ADP + H+ + D-Galactose 1-phosphate. EC 2.7.1.6; dG'0 -1.9 +/- 0.0 kcal/mol (openTECR)
118. [1,4-(N-Acetyl-beta-D-glucosaminyl)]n glycanohydrolase (rxn15160): H2O => N-Acetyl-beta-D-glucosamine. EC 3.2.1.14
119. Protein-N(pai)-phosphohistidine:sugar N(pai)-phosphotransferase (rxn15535): N-Acetyl-beta-D-glucosamine + Protein N-pros-phosphohistidine <=> N-Acetyl-D-glucosamine 6-phosphate + Protein histidine. EC 2.7.1.69
120. N-acetylmuramate 6-phosphate hydro-lyase (N-acetyl-D-glucosamine 6-phosphate forming) (rxn15745): H2O + N-Acetyl-beta-muramate 6-phosphate <=> D-Lactate + N-Acetyl-D-glucosamine 6-phosphate. EC 4.2.1.126
121. ATP:D-mannose 6-phosphotransferase (rxn15173): ATP + alpha-D-Mannose <=> ADP + H+ + D-mannose-6-phosphate. EC 2.7.1.1; dG'0 -3.3 +/- 0.3 kcal/mol (openTECR)
122. ATP:D-mannose 6-phosphotransferase (rxn15174): ATP + beta-D-Mannose <=> ADP + H+ + D-mannose-6-phosphate. EC 2.7.1.1; dG'0 -3.3 +/- 0.3 kcal/mol (openTECR)
123. D-xylose xylohydrolase (rxn15193): H2O => alpha-D-Xylose. EC 3.2.1.37
124. D-xylose xylohydrolase (rxn15194): H2O => beta-D-Xylose. EC 3.2.1.37
125. ATP:D-glucuronate 1-phosphotransferase (rxn15209): ATP + beta-D-Glucuronic acid <=> ADP + H+ + 1-Phospho-alpha-D-glucuronate. EC 2.7.1.43; dG'0 -1.9 +/- 0.6 kcal/mol (eQuilibrator)
126. alpha-L-arabinan arabinofuranohydrolase (rxn15246): H2O => beta-L-Arabinose. EC 3.2.1.55
127. alpha-L-arabinan arabinofuranohydrolase (rxn15247): H2O => alpha-L-Arabinose. EC 3.2.1.55
128. ATP:alpha-D-glucose 6-phosphotransferase (rxn15249): ATP + alpha-D-Glucose <=> ADP + H+ + alpha-D-Glucose 6-phosphate. EC 2.7.1.1, 2.7.1.2; dG'0 -3.3 +/- 0.3 kcal/mol (openTECR)
129. phosphoglucose mutase (rxn20583): Glucose-1-phosphate <=> alpha-D-Glucose 6-phosphate. EC 5.4.2.2; dG'0 -1.7 +/- 0.6 kcal/mol (openTECR)
130. beta-D-glucosaminide glucosaminohydrolase (rxn15289): H2O => beta-D-Glucosamine. EC 3.2.1.165
131. Protein-N(pai)-phosphohistidine:sugar N(pai)-phosphotransferase (rxn15352): beta-D-Glucosamine + Protein N-pros-phosphohistidine <=> D-Glucosamine phosphate + Protein histidine. EC 2.7.1.69
132. Polyphosphate:D-glucose 6-phosphotransferase (rxn15314): alpha-D-Glucose => alpha-D-Glucose 6-phosphate. EC 2.7.1.63; dG'0 -212.9 +/- 1.5 kcal/mol (dGPredictor)
133. Protein-N(pai)-phosphohistidine:sugar N(pai)-phosphotransferase (rxn15350): Protein N-pros-phosphohistidine + alpha-D-Mannose <=> D-mannose-6-phosphate + Protein histidine. EC 2.7.1.69
134. Protein-N(pai)-phosphohistidine:sugar N(pai)-phosphotransferase (rxn15351): beta-D-Mannose + Protein N-pros-phosphohistidine <=> D-mannose-6-phosphate + Protein histidine. EC 2.7.1.69
135. Protein-N(pai)-phosphohistidine:sugar N(pai)-phosphotransferase (rxn15363): Protein N-pros-phosphohistidine + alpha-D-Glucose <=> Protein histidine + alpha-D-Glucose 6-phosphate. EC 2.7.1.69
136. Protein-N(pai)-phosphohistidine:sugar N(pai)-phosphotransferase (rxn15746): N-Acetylmuramate + Protein N-pros-phosphohistidine <=> Protein histidine + N-Acetyl-beta-muramate 6-phosphate. EC 2.7.1.69
137. R08860 (rxn15825): L-Fucose + Protein N-pros-phosphohistidine <=> L-Fucose 1-phosphate + Protein histidine. EC 2.7.1.69
138. acetyl-CoA:UDP-4-amino-4,6-dideoxy-N-acetyl-beta-L-altrosamine 4-N-acetyltransferase (rxn16683): Acetyl-CoA + UDP-4-amino-4,6-dideoxy-N-acetyl-beta-L-altrosamine <=> CoA + H+ + UDP-2,4-bis(acetamido)-2,4,6-trideoxy-beta-L-altropyranose. EC 2.3.1.-, 2.3.1.202; dG'0 -6.0 +/- 0.5 kcal/mol (eQuilibrator)
139. UDP-2,4-bis(acetamido)-2,4,6-trideoxy-beta-L-altropyranose hydrolase (rxn16675): H2O + UDP-2,4-bis(acetamido)-2,4,6-trideoxy-beta-L-altropyranose => UDP + H+ + 2,4-Bis(acetamido)-2,4,6-trideoxy-beta-L-altropyranose. EC 3.6.1.57; dG'0 -5.2 +/- 0.4 kcal/mol (eQuilibrator)
140. phosphoenolpyruvate:2,4-bis(acetylamino)-2,4,6-trideoxy-beta-L-altropyranose transferase (phosphate-hydrolysing, 2,7-acetylamino-transfering, 2-carboxy-2-oxoethyl-forming) (rxn16682): H2O + Phosphoenolpyruvate + 2,4-Bis(acetamido)-2,4,6-trideoxy-beta-L-altropyranose => Phosphate + Pseudaminic acid. EC 2.5.1.97; dG'0 -13.8 +/- 0.4 kcal/mol (eQuilibrator)
141. CTP:pseudaminate cytidylyltransferase (rxn16684): CTP + Pseudaminic acid => PPi + CMP-pseudaminic acid. EC 2.7.7.81
142. Acetyl-CoA:D-glucosamine-1-phosphate N-acetyltransferase (rxn33581): Acetyl-CoA + D-Glucosamine1-phosphate <=> CoA + H+ + N-Acetyl-alpha-D-glucosamine 1-phosphate. EC 2.3.1.157
143. protein-N(pi)-phosphohistidine:D-glucose 6-phosphotransferase (rxn39360): D-Glucose + Protein N-pros-phosphohistidine <=> Protein histidine + alpha-D-Glucose 6-phosphate
144. acetyl-CoA:UDP-4-amino-4,6-dideoxy-N-acetyl-alpha-D-glucosamine N-acetyltransferase (rxn40003): Acetyl-CoA + UDP-2-acetamido-4-amino-2,4,6-trideoxyglucose <=> CoA + H+ + UDP-2,4-diacetamido-2,4,6-trideoxy-alpha-D-glucopyranose. EC 2.3.1.203; dG'0 -6.0 +/- 0.5 kcal/mol (eQuilibrator)
145. UDP-N,N'-diacetylbacillosamine hydrolase (2-epimerising) (rxn40065): H2O + UDP-2,4-diacetamido-2,4,6-trideoxy-alpha-D-glucopyranose => UDP + H+ + 2,4-diacetamido-2,4,6-trideoxy-D-mannopyranose. EC 3.2.1.184; dG'0 -5.2 +/- 0.4 kcal/mol (eQuilibrator)
146. legionaminate synthase (rxn22647): H2O + Phosphoenolpyruvate + 2,4-diacetamido-2,4,6-trideoxy-D-mannopyranose => Phosphate + 5,7-diacetamido-3,5,7,9-tetradeoxy-D-glycero-D-galacto-nonulopyranosonic acid. EC 2.5.1.101; dG'0 -13.8 +/- 0.4 kcal/mol (eQuilibrator)
147. CMP-legionaminate synthase (rxn22648): CTP + 5,7-diacetamido-3,5,7,9-tetradeoxy-D-glycero-D-galacto-nonulopyranosonic acid => PPi + CMP-legionaminate. EC 2.7.7.82
148. acetyl-CoA:GDP-4-amino-4,6-dideoxy-alpha-D-mannose N-acetyltransferase (rxn40293): Acetyl-CoA + 4-amino-4,6-dideoxy-D-mannose <=> CoA + H+ + GDP-4-acetamido-4,6-dideoxy-alpha-D-mannose. EC 2.3.1.227; dG'0 -4.7 +/- 0.6 kcal/mol (eQuilibrator)
149. UDP-N-acetyl-D-glucosamine:NAD+ 6-oxidoreductase (rxn00298): H2O + 2 NAD + UDP-N-acetylglucosamine <=> 2 NADH + 3 H+ + UDP-N-acetyl-D-glucosaminouronate. EC 1.1.1.136
150. UDP-N-acetyl-2-amino-2-deoxy-alpha-D-glucuronate:NAD+ 3-oxidoreductase (rxn40032): NAD + UDP-N-acetyl-D-glucosaminouronate <=> NADH + H+ + UDP-2-acetamido-2-deoxy-alpha-D-ribo-hex-3-uluronate. EC 1.1.1.335; dG'0 2.2 +/- 0.4 kcal/mol (eQuilibrator)
151. Phosphoenolpyruvate:UDP-N-acetyl-D-glucosamine 1-carboxyvinyl-transferase (rxn00461): UDP-N-acetylglucosamine + Phosphoenolpyruvate <=> Phosphate + UDP-N-acetylglucosamine enolpyruvate. EC 2.5.1.7
152. UDP-N-acetylmuramate:NADP+ oxidoreductase (rxn02284): NADH + H+ + UDP-N-acetylglucosamine enolpyruvate => NAD + UDP-MurNAc. EC 1.1.1.158, 1.3.1.98; dG'0 -15.4 +/- 0.4 kcal/mol (eQuilibrator)
153. GTP:alpha-D-mannose-1-phosphate guanylyltransferase (rxn00641): GTP + H+ + D-Mannose1-phosphate <=> PPi + GDP-mannose. EC 2.7.7.13; dG'0 -0.6 +/- 0.0 kcal/mol (openTECR)
154. GDP-mannose 4,6-hydro-lyase (GDP-4-dehydro-6-deoxy-D-mannose-forming) (rxn00642): GDP-mannose => H2O + GDP-4-dehydro-D-rhamnose. EC 4.2.1.47
155. GDP-mannose 3,5-epimerase (rxn00643): GDP-mannose <=> GDP-L-galactose. EC 5.1.3.18; dG'0 0.4 +/- 0.0 kcal/mol (openTECR)
156. GTP:alpha-D-glucose-1-phosphate guanylyltransferase (rxn00700): GTP + H+ + Glucose-1-phosphate <=> PPi + GDP-glucose. EC 2.7.7.34; dG'0 0.1 +/- 1.0 kcal/mol (openTECR)
157. CTP:alpha-D-glucose-1-phosphate cytidylyltransferase (rxn00702): CTP + H+ + Glucose-1-phosphate <=> PPi + CDP-glucose. EC 2.7.7.33; dG'0 0.2 +/- 0.2 kcal/mol (openTECR)
158. CDPglucose 4,6-hydro-lyase (rxn01750): CDP-glucose => H2O + CDP-4-dehydro-6-deoxy-D-glucose. EC 4.2.1.45
159. UDP-D-glucuronate carboxy-lyase (UDP-D-apiose-forming) (rxn01009): H+ + UDPglucuronate <=> CO2 + UDP-apiose. EC 4.1.1.-
160. UDP-glucuronate 5'-epimerase (rxn01010): UDPglucuronate <=> UDP-L-iduronate. EC 5.1.3.12; dG'0 0.2 +/- 0.3 kcal/mol (openTECR)
161. UDP-N-acetylmuramate:NADP+ oxidoreductase (rxn02285): NADPH + H+ + UDP-N-acetylglucosamine enolpyruvate => NADP + UDP-MurNAc. EC 1.1.1.158, 1.3.1.98; dG'0 -15.4 +/- 0.4 kcal/mol (eQuilibrator)
162. UDP-N-acetyl-D-mannosamine:NAD+ 1-oxidoreductase (rxn02377): H2O + 2 NAD + UDP-N-acetyl-D-mannosamine <=> 2 NADH + 3 H+ + UDP-N-acetyl-D-mannosaminouronate. EC 1.1.1.-, 1.1.1.336; dG'0 -2.5 +/- 0.6 kcal/mol (eQuilibrator)
163. Protein-N(pai)-phosphohistidine:sugar N(pai)-phosphotransferase (rxn06202): GLUM + Protein N-pros-phosphohistidine <=> D-Glucosamine phosphate + Protein histidine. EC 2.7.1.69
164. UDP-D-galacturonate:1,4-alpha-poly-D-galacturonate 4-alpha-D-galacturonosyltransferase (rxn06879): UDPgalacturonate <=> UDP + Pectin. EC 2.4.1.43
165. Protein-N(pai)-phosphohistidine:sugar N(pai)-phosphotransferase (rxn06883): N-Acetyl-D-glucosamine + Protein N-pros-phosphohistidine <=> N-Acetyl-D-glucosamine 6-phosphate + Protein histidine. EC 2.7.1.69
166. R07658 (rxn07473): NAD + UDPglucuronate <=> NADH + CO2 + UDP-L-Ara4O. EC 1.1.1.305
167. R07660 (rxn07475): 10-Formyltetrahydrofolate + UDP-L-Ara4N <=> H+ + Tetrahydrofolate + UDP-L-Ara4FN. EC 2.1.2.13
168. UDP-4-deoxy-4-formamido-L-arabinose:undecaprenyl-phosphate 4-deoxy-4-formamido-L-arabinosyltransferase (rxn07476): Undecaprenylphosphate + UDP-L-Ara4FN <=> UDP + Undecaprenyl phosphate alpha-L-Ara4FN. EC 2.4.2.-, 2.7.8.30
169. undecaprenyl-phosphate 4-deoxy-4-formamido-L-arabinose transferase (rxn26064): UDP-L-Ara4FN + di-trans,poly-cis-Undecaprenyl phosphate <=> UDP + Undecaprenyl phosphate alpha-L-Ara4FN. EC 2.4.2.53, 2.7.8.30
170. R07672 (rxn07487): GDP-mannose <=> GDP-L-gulose. EC 5.1.3.-, 5.1.3.18; dG'0 -0.4 +/- 0.0 kcal/mol (openTECR)
171. N-acetylneuraminate,ferrocytochrome-b5:oxygen oxidoreductase (N-acetyl-hydroxylating) (rxn15252): O2 + 2 H+ + 2 Ferrocytochrome b5 + N-Acetyl-alpha-neuraminate <=> H2O + NeuNGc + 2 Ferricytochrome b5. EC 1.14.18.2
172. N-acetylneuraminate,ferrocytochrome-b5:oxygen oxidoreductase (N-acetyl-hydroxylating) (rxn15253): O2 + 2 H+ + 2 Ferrocytochrome b5 + N-Acetyl-beta-neuraminate <=> H2O + NeuNGc + 2 Ferricytochrome b5. EC 1.14.18.2
173. N-Acetylneuraminate 9-phosphate phosphohydrolase (rxn15256): H2O + N-Acetylneuraminate 9-phosphate => Phosphate + N-Acetyl-alpha-neuraminate. EC 3.1.3.29; dG'0 -2.9 +/- 0.3 kcal/mol (eQuilibrator)
174. N-Acetylneuraminate 9-phosphate phosphohydrolase (rxn15257): H2O + N-Acetylneuraminate 9-phosphate => Phosphate + N-Acetyl-beta-neuraminate. EC 3.1.3.29; dG'0 -2.9 +/- 0.3 kcal/mol (eQuilibrator)
175. 2,3-diacetamido-2,3-dideoxy-alpha-D-glucuronate 2-epimerase (rxn16442): UDP-2,3-diacetamido-2,3-dideoxy-alpha-D-glucuronate <=> UDP-2,3-diacetamido-2,3-dideoxy-alpha-D-mannuronate. EC 5.1.3.23; dG'0 0.0 +/- 0.0 kcal/mol (eQuilibrator)
176. UDP-N-acetylglucosamine hydro-lyase (inverting; UDP-2-acetamido-2,6-dideoxy-beta-L-arabino-hexos-4-ulose-forming) (rxn16543): UDP-N-acetylglucosamine => H2O + UDP-2-acetamido-2,6-dideoxy-beta-L-arabino-hexos-4-ulose. EC 4.2.1.115
177. UDP-N-acetylglucosamine C-6 dehydratase (rxn23510): UDP-N-acetylglucosamine => H2O + UDP-2-acetamido-4-dehydro-2,6-dideoxyglucose. EC 4.2.1.135
178. acetyl-CoA:UDP-2-acetamido-3-amino-2,3-dideoxy-alpha-D-glucuronate 3-N-acetyltransferase (rxn40004): Acetyl-CoA + UDP-2-acetamido-3-amino-2,3-dideoxy-alpha-D-glucuronate <=> CoA + H+ + UDP-2,3-diacetamido-2,3-dideoxy-alpha-D-glucuronate. EC 2.3.1.201; dG'0 -5.0 +/- 0.6 kcal/mol (eQuilibrator)